One subsystem of Ankrah2021 - Genome scale metabolic model of Drosophila gut microbe Lactobacillus plantarum (BioModels MODEL2002040006), a genome-scale metabolic model of Lactiplantibacillus plantarum: 4 reactions and 4 genes.

1. Phosphopantothenate-cysteine ligase, EC 6.3.2.5
   D-4-Phosphopantothenate + CTP + L-Cysteine → N-((R)-4-Phosphopantothenoyl)-L-cysteine + CDP + H+ + Phosphate  (cytoplasm)
   Genes: LpDm1_2892

2. Phosphopantothenoylcysteine decarboxylase, EC 4.1.1.36
   N-((R)-4-Phosphopantothenoyl)-L-cysteine + H+ → CO2 + Pantetheine 4-phosphate  (cytoplasm)
   Genes: LpDm1_2892

3. Pantetheine-phosphate adenylyltransferase, EC 2.7.7.3
   ATP + H+ + Pantetheine 4-phosphate → Dephospho-CoA + Diphosphate  (cytoplasm)
   Genes: LpDm1_0399 or LpDm1_1692

4. Dephospho-CoA kinase, EC 2.7.1.24
   ATP + Dephospho-CoA → ADP + CoA + H+  (cytoplasm)
   Genes: LpDm1_1928

Genes: LpDm1_2892, LpDm1_0399, LpDm1_1692, LpDm1_1928

Subsystem: Coenzyme A biosynthesis